# Epirubicin
KEGG compound C11230

[Properties]
  Formula: C27H29NO11
  Exact mass: 543.1741
  Mol weight: 543.52

[Comment]
  Same as: D07901

[Cross-references]
  CAS: 56420-45-2
  PubChem: 13409
  ChEBI: 47898
  PDB-CCD: DM6[PDBj]
  NIKKAJI: J81.933F
